Reactions of EC class 1.20.98 outside named pathways (BKMS-react)

-  (EC 1.20.98): reduced c-type cytochrome + H+ + arsenate = oxidized c-type cytochrome + H2O + arsenous acid
   note: natural substrates, generic, protein
   ids: MetaCyc RXN-22432